# trmR to greA operon

Organism: Bacillus subtilis 168
Source: SubtiWiki

Genes in order:
1. trmR (BSU_27360): tRNA wobble uridine modifying methyltransferase
2. yrrN (BSU_27350): tRNA uridine hydroxylase
3. yrrO (BSU_27340): tRNA uridine hydroxylase
4. udk (BSU_27330): uridine kinase
5. greA (BSU_27320): transcription elongation factor
